YodB/CatR regulon
Oceanobacillus iheyensis HTE831, RegPrecise 3

Biological process: Oxidative stress response
Effector: Diamide; Quinone
Regulator family: HxlR
Regulator locus tag: OB3043
Regulog: YodB/CatR - Bacillales
Regulator type: Transcription factor
Regulation mode: repressor
Size: 3 genes in 2 operons
Method: comparative genomics reconstruction; positions are relative to the first gene's start codon

Regulated operons:
Operon catE
  Site: AATTACATAAAGTAAGT at -51 (score 5.2)
  catE (OB0442): Catechol-2,3-dioxygenase subunit
Operon OB0442-OB0443
  Site: AATTACATAAAGTAAGT at -51 (score 5.2)
  OB0442: Glyoxalase family protein
  OB0443: Hypothetical protein
